Biotransformation rule bt0353: mono-carbon-substituted Benzenoid -> 1-substituted-2,3-dihydroxy Benzenoid (EAWAG-BBD)

mono-halo-substituted Benzenoid -> 1-halo-2,3-dihydroxy Benzenoid
mono-pseudohalo-substituted Benzenoid -> 1-pseudohalo-2,3-dihydroxy Benzenoid
Aerobic Likelihood: Likely
EAWAG-BBD Reaction(s):
- Diphenyl ether (O(c1ccccc1)c1ccccc1) + O2 + NADH + H+ + NAD+ => 2,3-Dihydroxydiphenyl ether (Oc1cccc(Oc2ccccc2)c1O) + NAD+ + NADH + H+; catalysed by diphenyl ether 2,3-dioxygenase (EC 1.14.12.-); via [2,3-Dihydrodihydroxydiphenyl ether]; reference: Kim YM, Nam IH, Murugesan K, Schmidt S, Crowley DE, Chang YS. Appl Microbiol Biotechnol (2007) 77(1): 187-94.
- 2-[(3-Hydroxy(phenyl)methyl)phenyl]-propanoate (CC(C([O-])=O)c1cccc(c1)C(O)c1ccccc1) + O2 + 2e- + 2H+ => 2-{3-[(2,3-Dihydroxyphenyl)(hydroxy)methyl]phenyl}propanoate (CC(C([O-])=O)c1cccc(c1)C(O)c1cccc(O)c1O) + 2e- + 2H+; catalysed by 2-[(3-hydroxy(phenyl)methyl)phenyl]-propanoate dioxygenase (EC 1.14.-.-); via [2-{3-[(2,3-Dihydroxyphenyl)(hydroxy)methyl]phenyl}propanoate]; reference: Quintana JB, Weiss S, Reemtsma T. Water Res (2005) 39(12): 2654-64.
Comments:
This rule handles the 2,3-dioxygenation of mono-substituted aromatics (bt0369) and subsequent oxidation to form the catechol derivative (bt0255). The substituents are based on "Reactions of Toluene Dioxygenase" and Hudlicky T, Gonzalez D, Gibson DT (1999) Aldrichimica Acta 32(2): 35-62. The aromatic hydrocarbon dioxygenases produce an activated dioxygen species that is thought to be sufficiently reactive to potentially functionalize most, if not all, aromatic ring carbon atoms (Lipscomb and Hoffman, 2005).
Similarities:
bt0005: vic-unsubstituted Aromatic --> vic-Dihydroxyaromatic
Enzymes whose known reactions match this rule in silico (enviLink): 2-[(3-hydroxy(phenyl)methyl)phenyl]-propanoate dioxygenase (EC 1.14.-.-); 2,3-dihydro-2,3-dihydroxymetamitron dehydrogenase (EC 1.3.-.-); chlorobenzene dihydrodiol dehydrogenase (EC 1.3.1.119); cis-1,2-dihydrobenzene-1,2-diol dehydrogenase (EC 1.3.1.19); 2,3-dihydro-2,3-dihydroxybenzoate dehydrogenase (EC 1.3.1.28); cis-2,3-dihydrobiphenyl-2,3-diol dehydrogenase (EC 1.3.1.56); cis-dihydroethylcatechol dehydrogenase (EC 1.3.1.66); 3-(cis-5,6-dihydroxycyclohexa-1,3-dien-1-yl)propanoate dehydrogenase (EC 1.3.1.87).